PI3K/AKT Pathway Inhibition and Adaptive Feedback Resistance Mechanisms
Overcoming Therapeutic Resistance in Triple-Negative Breast Cancer: Targeting the Undrugged Kinome. Chang Hoon Lee, et al. Int J Mol Sci. 2026 Jan;27(1). PMC12786788, F3

PI3K/AKT Pathway Inhibition and Adaptive Feedback Resistance Mechanisms. (A) PI3K/AKT Pathway Inhibition. Ligand binding to Receptor Tyrosine Kinases (RTKs) initiates the PI3K/AKT/mTOR/S6K1 signaling cascade. Treatment with PI3K inhibitors blocks this transduction, leading to the suppression of downstream effectors AKT, mTOR, and S6K1. (B) Adaptive Feedback Activation. Therapeutic efficacy is limited by three compensatory mechanisms that drive resistance: (1) Systemic Feedback: PI3K inhibition blocks glucose uptake in peripheral tissues, inducing hyperglycemia. This physiological stress triggers a surge of insulin release from the pancreas. High levels of insulin bind to insulin receptors and IGF-1R on the tumor cell surface, forcefully reactivating the pathway. (2) Intracellular Feedback: The loss of S6K1 activity relieves the negative feedback loop on IRS-1. This leads to IRS-1 stabilization, which in turn enhances upstream signaling input to PI3K and AKT. (3) Transcriptional Feedback: Inhibition of AKT prevents the phosphorylation of FoxO transcription factors, allowing their nuclear translocation. Once in the nucleus, FoxO drives the transcriptional upregulation of RTKs (e.g., HER3, InsR), increasing receptor density on the cell membrane and restoring signaling flux

Possible Homo sapiens genes, matched automatically to the figure's text: MTOR, IRS1, INSR
